Target: CYB5D1
Organism: Homo sapiens
Identifier: Q6P9G0
Protein name: Cytochrome b5 domain-containing protein 1

Regulation collected from pathway and interaction resources:
- E2F4 (Transcription factor E2F4) regulates transcription of CYB5D1 [HTRIdb; PMID 17531812]
- STAT6 (Signal transducer and activator of transcription 6) regulates transcription of CYB5D1 [PAZAR; PMID 21828071]

Intercellular roles and location: intracellular